Simplified representation of the complement cascade
Recent Developments in Low Molecular Weight Complement Inhibitors. Hongchang Qu, et al. Mol Immunol. ;47(2-3):185-195. PMC2788007, F1

Simplified representation of the complement cascade. Pattern-recognition receptors such as C1q, MBL, ficolins (F), or properdin (P) bind to surface patches on microbial or apoptotic cells and initiate the formation of C3 convertase complexes, which all cleave C3 into C3a and C3b. In addition, low levels of C3b are constantly produced via spontaneous hydrolysis of C3 (tick-over). Opsonization with C3b leads to the local generation of additional C3 convertases (self-amplification) and the C5 convertase. In the terminal pathway, this C5 convertase cleaves C5 into the potent anaphylatoxin C5a and into C5b, which forms the lytic membrane attack complex (MAC) pores. Regulators of complement activation (RCA) modulate convertase activity and enable factor I (FI) to degrade C3b into fragments iC3b and C3d, which participate in signaling and link to adaptive immune responses.

Candidate Homo sapiens genes, from OCR of the figure and alias matching: C1R, C2, C5
